MNXR199156: reaction in the MetaNetX namespace

Reaction: NADH + H(+) + (2S)-naringenin = phloretin + NAD(+)
Mass and charge balanced.
Compounds:
- NADH (MNXM10; chebi:57945), C21H27N7O14P2, charge -2, SMILES NC(=O)C1=CN([C@@H]2O[C@H](COP(=O)([O-])OP(=O)([O-])OC[C@H]3O[C@@H](N4C=NC5=C4N=CN=C5N)[C@H](O)[C@@H]3O)[C@@H](O)[C@H]2O)C=CC1
- H(+) (MNXM1; mnx:PROTON), H, charge 1, SMILES [H+]
- (2S)-naringenin (MNXM738152; chebi:17846), C15H12O5, charge 0, SMILES O=C1C[C@@H](C2=CC=C(O)C=C2)OC2=CC(O)=CC(O)=C12
- phloretin (MNXM3336; chebi:17276), C15H14O5, charge 0, SMILES O=C(CCC1=CC=C(O)C=C1)C1=C(O)C=C(O)C=C1O
- NAD(+) (MNXM8; chebi:57540), C21H26N7O14P2, charge -1, SMILES NC(=O)C1=CC=C[N+]([C@@H]2O[C@H](COP(=O)([O-])OP(=O)([O-])OC[C@H]3O[C@@H](N4C=NC5=C4N=CN=C5N)[C@H](O)[C@@H]3O)[C@@H](O)[C@H]2O)=C1

The same reaction in each source database:
- KEGG R13073: Naringenin + NADH + H+ <=> Phloretin + NAD+
